2-(1,2-epoxy-1,2-dihydrophenyl)acetyl-CoA isomerase
KEGG reaction R09837

## Equation
2-(1,2-Epoxy-1,2-dihydrophenyl)acetyl-CoA <=> 2-Oxepin-2(3H)-ylideneacetyl-CoA

## Compounds
2-Oxepin-2(3H)-ylideneacetyl-CoA (C19975, C29H42N7O18P3S)
2-(1,2-Epoxy-1,2-dihydrophenyl)acetyl-CoA (C20062, C29H42N7O18P3S)

## Substrate-product pairs
2-Oxepin-2(3H)-ylideneacetyl-CoA / 2-(1,2-Epoxy-1,2-dihydrophenyl)acetyl-CoA (RC02689)

## Pathways
Phenylalanine metabolism (map00360)
Metabolic pathways (map01100)
Microbial metabolism in diverse environments (map01120)

## Modules
Phenylacetate degradation, phenylaxetate => acetyl-CoA/succinyl-CoA (M00878)

## Enzymes
2-(1,2-epoxy-1,2-dihydrophenyl)acetyl-CoA isomerase (EC 5.3.3.18)

## Orthologs
2-(1,2-epoxy-1,2-dihydrophenyl)acetyl-CoA isomerase (paaG, K15866): E. coli paaG
